NKRF (NFKB repressing factor)
Homo sapiens, OmniPath curated transcription factor targets

Targets, with the resources that list them (1):
- IFNB1 (interferon beta 1): CollecTRI, ExTRI, GOA, SIGNOR; PMID 10562553, 11203193, 19542452, 23808420, 24223729
